One subsystem of iCstr1197FB23 (BioModels MODEL2304270003), a genome-scale metabolic model of Corynebacterium striatum: 4 reactions and 4 genes.

1. 6-carboxyhexanoate-CoA ligase, EC 6.2.1.14
   ATP + Coenzyme A + Pimelate => AMP + Pimeloyl-CoA + Diphosphate  (default)
   Genes: I6J27_08420

2. 8-amino-7-oxononanoate synthase, EC 2.3.1.47
   L-Alanine + H+ + Pimeloyl-CoA <=> 8-Amino-7-oxononanoate + CO2 + Coenzyme A  (default)
   Genes: I6J27_08425

3. Adenosylmethionine-8-amino-7-oxononanoate transaminase, EC 2.6.1.62
   8-Amino-7-oxononanoate + S-Adenosyl-L-methionine <=> S-Adenosyl-4-methylthio-2-oxobutanoate + 7,8-Diaminononanoate  (default)
   Genes: I6J27_02875

4. Dethiobiotin synthase, EC 6.3.3.3
   ATP + CO2 + 7,8-Diaminononanoate => ADP + Dethiobiotin + 3 H+ + Phosphate  (default)
   Genes: I6J27_02880

Genes: I6J27_02875, I6J27_08425, I6J27_08420, I6J27_02880

Subsystem: Biotin metabolism